Cux1 (MGI:MGI:88568)
Organism: Mus musculus
Type: Gene Ontology causal activity model

Annotated activities:
- Cux1 has DNA binding [PMID 15656993]
- Cux1 has RNA polymerase II cis-regulatory region sequence-specific DNA binding; input Shh; occurs in brain [PMID 18836447]
- Cux1 has chromatin binding; input Trim61 [PMID 15994318]
- Cux1 acts causally upstream of or within lung development [PMID 11544187]
- Cux1 acts causally upstream of or within kidney development (results in development of metanephros) [PMID 18829740]
- Cux1 acts causally upstream of or within negative regulation of transcription by RNA polymerase II [PMID 1363085]
- Cux1 acts causally upstream of or within inner ear auditory receptor cell differentiation [PMID 11544187]
- Cux1 has sequence-specific DNA binding [PMID 1363085]
Other statements:
- Cux1 (located in cytoplasm) [PMID 20473291]
- Cux1 (located in neuron projection) [PMID 25100583]
- Cux1 (located in nucleus) [PMID 20473291]